Organism: Streptococcus pyogenes serotype M1

Sub-pathway: CTP from cytidine
Step 1 of 3: Uridine kinase, gene udk (SPy_1368), UniProt P67415, EC 2.7.1.48
  uridine + ATP = UMP + ADP + H(+) [RHEA:16825]
  cytidine + ATP = CMP + ADP + H(+) [RHEA:24674]
  Location: Cytoplasm
  Evidence for the pathway: by sequence model

Pathway: CTP biosynthesis via salvage pathway (pyrimidine metabolism) in Streptococcus pyogenes serotype M1.
